Urushiol III (cpd07725) in ModelSEED biochemistry

formula C21H32O2, charge 0, mass 316.0; SMILES CCC/C=C/C/C=C/CCCCCCCc1cccc(O)c1O; InChIKey RMTXUPIIESNLPW-AOSYACOCSA-N

Synonyms: 3-(8,11-Pentadecadienyl)-1,2-benzenediol; 3-(8,11-pentadecadienyl)-1,2-benzenediol; monomeric urushiol

KEGG C10839; MetaCyc CPD-9593

Formed in:
- 2 H2 + 2 dimeric urushiol peroxide => 2 Urushiol III (rxn28424)
Consumed in:
- 2 Urushiol III <=> 3 H2 + Semidione (rxn28422, EC 1.10.3.-)
- Urushiol III + 3 H2 + Semidione <=> oligomeric urushiol (rxn28423, EC 1.10.3.-)